Gene cluster studied by experiment.
Organism: Bacteroides cellulosilyticus
Genome: CP012801.1, 5229371-5243662
Loci: BcellWH2_04051-BcellWH2_04056
Evidence: RNA-Seq
PMID: 23976882

Genes in order:

BcellWH2_04051 (todS_23), 1-4473 (+): transcription factor, HTH_AraC,DBD-SUPERFAMILY + 0035607
BcellWH2_04052, 4701-6110 (-): CAZyme, GH140
BcellWH2_04053, 6135-7409 (-): hypothetical protein
BcellWH2_04054, 7634-9205 (-): Fibronectin type III domain protein
BcellWH2_04055, 9226-11046 (-): transporter, TC 8.A.46.1.2
BcellWH2_04056, 11068-14292 (-): transporter, TC 1.B.14.6.1

The entry described above is pectin degradation locus of Bacteroides cellulosilyticus (PUL0549).